Viridiplantae: enzymatic reactions outside pathways, EC 1.8

Source: PlantCyc

Reactions:
- sulfite + AMP + Oxidized-QmoABC + H+ <=> adenosine 5'-phosphosulfate + Reduced-QmoABC (EC 1.8.99.2; ADENYLYLSULFATE-REDUCTASE-RXN)
   enzyme: adenylyl-sulfate reductase [Arabidopsis thaliana], encoded by APR3 (AT4G21990), APR1 (AT4G04610), APR2 (AT1G62180)
- 3'-phosphoadenylyl-sulfate + a reduced thioredoxin => adenosine 3',5'-bisphosphate + sulfite + an oxidized thioredoxin + 2 H+ (EC 1.8.4.8; 1.8.4.8-RXN)
   enzyme: phosphoadenylyl-sulfate reductase (thioredoxin) [Arabidopsis thaliana], encoded by APR2 (AT1G62180)
